Relations of Homo sapiens PGM1 in PathBank, through Pathway Commons
Pathway Commons derived these pairs by rule from the database's reactions. Any PMIDs belong to those reactions, and may not test the pair.

PGM1 catalyses a step that follows the step catalysed by PNP [PMID 6087295, 9030766, 9305963, 14704851, 14706628]; UPP2 [PMID 7488099, 11278417, 12084455, 12849978].
PGM1 catalyses a step that precedes the step catalysed by ISYNA1 [PMID 2533352, 4829444, 12941308, 15024000].